Organism: Salmonella choleraesuis (strain SC-B67)

Member: Thymidylate synthase, gene thyA (SCH_2940), UniProt Q57KB6, EC 2.1.1.45
  dUMP + (6R)-5,10-methylene-5,6,7,8-tetrahydrofolate = 7,8-dihydrofolate + dTMP [RHEA:12104]
  Location: Cytoplasm
  Function: Catalyzes the reductive methylation of 2'-deoxyuridine-5'-monophosphate (dUMP) to 2'-deoxythymidine-5'-monophosphate (dTMP) while utilizing 5,10-methylenetetrahydrofolate (mTHF) as the methyl donor and reductant in the reaction, yielding dihydrofolate (DHF) as a by-product. This enzymatic reaction provides an intracellular de novo source of dTMP, an essential precursor for DNA biosynthesis.
  Evidence for the pathway: by sequence model

Pathway: dTTP biosynthesis (pyrimidine metabolism) in Salmonella choleraesuis (strain SC-B67).
